Glycan: (Gal)6 (Glc)1 (GlcNAc)6 (Man)3
KEGG glycan G05841

Properties:
Mass: 2858.6
Composition: (Gal)6 (Glc)1 (GlcNAc)6 (Man)3

Cross-references:
CCSD
GlyTouCan: G01361II
JCGGDB: JCGG-STR011966
